3alpha,7alpha,12alpha-Trihydroxy-5beta-cholest-24-enoyl-CoA (cpd03241) in ModelSEED biochemistry

formula C48H74N7O20P3S, charge -4, mass 1194.0; SMILES C/C(=C\CC[C@@H](C)[C@H]1CC[C@H]2[C@@H]3[C@H](O)C[C@@H]4C[C@H](O)CC[C@]4(C)[C@H]3C[C@H](O)[C@]12C)C(=O)SCCNC(=O)CCNC(=O)[C@H](O)C(C)(C)COP(=O)([O-])OP(=O)([O-])OC[C@H]1O[C@@H](n2cnc3c(N)ncnc32)[C@H](O)[C@@H]1OP(=O)([O-])[O-]; InChIKey QVDPWQVOSKJUES-JMOYVIBVSA-J

KEGG C05460; BiGG cholcoads

Formed in:
- 3alpha,7alpha,12alpha,24-Tetrahydroxy-5beta-cholestanoyl-CoA <=> H2O + 3alpha,7alpha,12alpha-Trihydroxy-5beta-cholest-24-enoyl-CoA (rxn03290, EC 4.2.1.107)
- A + (25S)-3alpha,7alpha,12alpha-Trihydroxy-5beta-cholestan-26-oyl-CoA <=> 3alpha,7alpha,12alpha-Trihydroxy-5beta-cholest-24-enoyl-CoA + AH2 (rxn14367, EC 1.17.99.3)
- (24R,25R)-3alpha,7alpha,12alpha,24-Tetrahydroxy-5beta-cholestan-26- oyl-CoA <=> H2O + 3alpha,7alpha,12alpha-Trihydroxy-5beta-cholest-24-enoyl-CoA (rxn15496, EC 4.2.1.107)
Consumed in:
- FADH2 + 3alpha,7alpha,12alpha-Trihydroxy-5beta-cholest-24-enoyl-CoA => FAD + 3alpha,7alpha,12alpha-Trihydroxy-5beta-cholestanoyl-CoA (rxn03148, EC 1.3.99.-)
- FADH2 + 3alpha,7alpha,12alpha-Trihydroxy-5beta-cholest-24-enoyl-CoA => FAD + (25R)-3alpha,7alpha,12alpha-Trihydroxy-5beta-cholestan-26-oyl-CoA (rxn15479, EC 1.3.99.-)
- FADH2 + 3alpha,7alpha,12alpha-Trihydroxy-5beta-cholest-24-enoyl-CoA => FAD + (25S)-3alpha,7alpha,12alpha-Trihydroxy-5beta-cholestan-26-oyl-CoA (rxn15480, EC 1.3.99.-)